Compound: 1-Naphthylacetic acid
KEGG compound C13014
Also called: NAA

Properties:
* Formula: C12H10O2
* Exact mass: 186.0681
* Mol weight: 186.21

Classification:
* Pesticides > Pesticides > Plant growth regulators > Auxins

Comment:
* Same as: D01558

Cross-references:
* CAS: 86-87-3
* PubChem: 583403
* PDB-CCD: NLA[PDBj]
* NIKKAJI: J4.267F
